3-chlorobenzoate degradation III (via gentisate) (MetaCyc pathway; reactions matched in BKMS-react)

1. 3-chlorobenzoate + H2O = H+ + 3-hydroxybenzoate + chloride
   enzyme: no enzyme assigned
   note: natural substrates
   ids: MetaCyc RXN-10448
2. 3-hydroxybenzoate + NADH + H+ + O2 = 2,5-dihydroxybenzoate + NAD+ + H2O
   enzyme: 3-hydroxybenzoate 6-monooxygenase (EC 1.14.13.24)
   note: natural substrates
   ids: KEGG R02589; MetaCyc 3-HYDROXYBENZOATE-6-MONOOXYGENASE-RXN; SABIO-RK 2495; BRENDA BR40429
Gene names in square brackets are Swiss-Prot proteins with that EC number.